Organism: Rattus norvegicus
Source: CORUM 5.0

Subunits:
Timm17a
Timm23

Complex: Tim23(sort) subcomplex (Timm17a, Timm23), mitochondrial